Relations of Homo sapiens FAM110D in Comparative Toxicogenomics Database, through Pathway Commons

FAM110D is affected by Arsenic [PMID 31135185]; all-trans-retinoic acid [PMID 23724009]; benzo[a]pyrene [PMID 27901495]; bisphenol A [PMID 31601247]; fulvestrant [PMID 31601247]; sunitinib [PMID 31533062]; triclosan [PMID 30510588].